Possible Homo sapiens genes, matched automatically to the figure's text: ESR1, FGFR3, EGFR, TP53, CD44, GSTP1, CASP3, BRCA2, HRAS, BRCA1, MTOR, HSP90AA1, AURKA, MMP1, AR, ALK, MMP9, KDR, FLT1, PDPK1, COIL, JAK2, PIK3CA, TNFSF10, PGR, PRLR, TGFBR2, KLK3, TERT, PRKCA, SRC, PKM, CHEK2

Caption: Target–target pathway network. Yellow circles represent targets of cancer and Blue triangle represents the pathways.
Paper: Virtual Screening and Network Pharmacology-Based Study to Explore the Pharmacological Mechanism of Clerodendrum Species for Anticancer Treatment. Barbi Gogoi, et al. Evid Based Complement Alternat Med. 2022;2022:3106363. PMC9646327, F8
Pathway figure: Virtual Screening and Network Pharmacology-Based Study to Explore the Pharmacological Mechanism of Clerodendrum Species for Anticancer Treatment
